Metabolic regulation in the insulin resistant heart
Insulin resistance protects the heart from fuel overload in dysregulated metabolic states. Heinrich Taegtmeyer, et al. Am J Physiol Heart Circ Physiol. 2013 Dec 15;305(12):H1693-H1697. PMC3882545, F1

Metabolic regulation in the insulin resistant heart. In the normal heart, the control of substrate supply and demand primarily occurs at the level of the plasma membrane and the mitochondria. In 1963, Randle et al. () first described a mechanism of competition between fatty acids and glucose for mitochondrial oxidation that would lead to decreased glucose utilization in the presence of increased fatty acid concentrations () (red). Fatty acid-mediated inhibition of glucose utilization stems from the allosteric effects of metabolites whose concentration rise in response to increased β-oxidation. At the same time, the activity of phosphofructokinase (PFK), which catalyzes the rate-limiting step in glycolysis, is inhibited by citrate. The resulting increase in glucose 6-phosphate (Glc-6-P) levels in turn inhibits the activity of hexokinase (HK), and rates of glucose uptake are decreased. The mechanism for a reciprocal relation between glucose and fatty acid oxidation was first shown in the heart by McGarry et al. (). Increased flux of glucose through the pyruvate dehydrogenase (PDH) complex inhibits β-oxidation through an increase in cytosolic malonyl-CoA, which acts as an inhibitor of the carnitine palmitoyltransferase 1 (CPT1) reaction (green). We propose that in the stressed heart, an additional level of control exists to limit excess substrate supply through inhibition of the insulin signaling pathway. As suggested by Shulman (), an alternative mechanism for fatty acid-mediated inhibition of glucose uptake exists, in which the accumulation of fatty acid metabolites such as diacylglycerol, fatty acyl-CoA, and ceramides leads to the activation of novel PKC isoforms and to the inhibitory phosphorylation of insulin receptor substrates (IRSs) (purple). Recent studies by James and colleagues () and Beauloye and colleagues () suggest that both mitochondrial and cytosolic reactive oxygen species (ROS) decrease insulin sensitivity as a way to limit their own production (blue). Both mechanisms may therefore restore substrate homeostasis by decreasing the translocation of the glucose transporter GLUT4, and possibly of the fatty acid transporter CD36, at the sarcolemma. NOX2, NADPH oxidase 2; PI3K, phosphatidylinositol 3-kinase; FATP, fatty acid transport protein; ACL, ATP citrate lyase; ACC, acetyl-CoA carboxylase; Fru-1,6-P2, fructose-2,6-bisphosphatase.

Candidate Homo sapiens genes, from OCR of the figure and alias matching: DLD, PIK3R5, PIK3R4, DLAT, PIK3CD, PIK3CG, PIK3R3, PDHX, PDHA1, PIK3R6, CD36, CYBB, PIK3CB, ACLY, PDHA2, SLC27A1, SLC2A4, PDHB, PFKL, PIK3CA
